Organism: Aeromonas salmonicida (strain A449)

Sub-pathway: CoA from (R)-pantothenate
Step 4 of 5: Phosphopantetheine adenylyltransferase, gene coaD (ASA_4223), UniProt A4STC9, EC 2.7.7.3
  (R)-4'-phosphopantetheine + ATP + H(+) = 3'-dephospho-CoA + diphosphate [RHEA:19801]
  Cofactors: Mg(2+)
  Location: Cytoplasm
  Evidence for the pathway: by sequence model

Pathway: coenzyme A biosynthesis (cofactor biosynthesis) in Aeromonas salmonicida (strain A449).
